Organism: Saccharomyces cerevisiae S288C
Assembly: Heterooctamer

Components:
1. double-stranded DNA (CHEBI:4705), 1 copy
2. HTB2 (Histone H2B.2, UniProt P02294), 2 copies
3. HHF1 (Histone H4, UniProt P02309), 2 copies
4. HTA2 (Histone H2A.2, UniProt P04912), 2 copies
5. HHT1 (Histone H3, UniProt P61830), 2 copies

Evidence: biological system reconstruction evidence based on paralogy evidence used in manual assertion (ECO:0005546)

Complex: Nucleosome, variant HTA2-HTB2
Complex Portal accession: CPX-1610

Nucleosomes wrap and compact DNA into chromatin, limiting DNA accessibility to the cellular machineries which require DNA as a template. Histones thereby play a central role in transcription regulation, DNA repair, DNA replication and chromosomal stability.

Properties: 1.65 tight superhelical turns of 147 base pairs of DNA are wrapped around a histone octamer to form the nucleosome core. The H3-H4 heterodimers pair to form a tetramer through interactions of a four-helix bundle (alpha2 and alpha3 of H3 from each dimer). The association of this (H3-H4)2 tetramer with DNA is the first step in nucleosome assembly. Each H2A-H2B heterodimer binds to the (H3-H4)2 tetramer via another, homologous, four-helix bundle (alpha2 and alpha3 from both H2B and H4), joining the H2B and H4 histone folds.

Gene Ontology: nucleosome (GO:0000786); nucleus (GO:0005634); chromatin organization (GO:0006325)